ATXN1: pathway-derived functional interactions
Reactome functional interaction network. Organism: Homo sapiens.

- ATXN1 is acted on by [expression control] CTCF, EP300, FOS, JUND.